Enzyme class EC 2.7.8.-: Transferases > Transferring phosphorus-containing groups > Transferases for other substituted phosphate groups

Members:

- EC 2.7.8.1: ethanolaminephosphotransferase. CDP-ethanolamine + a 1,2-diacyl-sn-glycerol = a 1,2-diacyl-sn-glycero-3-phosphoethanolamine + CMP + H(+)
- EC 2.7.8.2: diacylglycerol cholinephosphotransferase. CDP-choline + a 1,2-diacyl-sn-glycerol = a 1,2-diacyl-sn-glycero-3-phosphocholine + CMP + H(+)
- EC 2.7.8.3: ceramide cholinephosphotransferase. CDP-choline + an N-acylsphing-4-enine = a sphingomyelin + CMP + H(+)
- EC 2.7.8.4: serine-phosphoethanolamine synthase. CDP-ethanolamine + L-serine = L-serine-phosphoethanolamine + CMP + H(+)
- EC 2.7.8.5: CDP-diacylglycerol--glycerol-3-phosphate 1-phosphatidyltransferase. a CDP-1,2-diacyl-sn-glycerol + sn-glycerol 3-phosphate = a 1,2-diacyl-sn-glycero-3-phospho-(1'-sn-glycero-3'-phosphate) + CMP + H(+)
- EC 2.7.8.6: undecaprenyl-phosphate galactose phosphotransferase. di-trans,octa-cis-undecaprenyl phosphate + UDP-alpha-D-galactose = alpha-D-galactosyl-di-trans,octa-cis-undecaprenyl diphosphate + UMP
- EC 2.7.8.7: holo-[acyl-carrier-protein] synthase. apo-[ACP] + CoA = holo-[ACP] + adenosine 3',5'-bisphosphate + H(+)
- EC 2.7.8.8: CDP-diacylglycerol--serine O-phosphatidyltransferase. a CDP-1,2-diacyl-sn-glycerol + L-serine = a 1,2-diacyl-sn-glycero-3-phospho-L-serine + CMP + H(+)
- EC 2.7.8.9: phosphomannan mannosephosphotransferase. GDP-mannose + (phosphomannan)n = GMP + (phosphomannan)n+1
- EC 2.7.8.10: sphingosine cholinephosphotransferase. CDP-choline + sphing-4-enine = sphing-4-enine-phosphocholine + CMP + H(+)
- EC 2.7.8.11: CDP-diacylglycerol--inositol 3-phosphatidyltransferase. a CDP-1,2-diacyl-sn-glycerol + myo-inositol = a 1,2-diacyl-sn-glycero-3-phospho-(1D-myo-inositol) + CMP + H(+)
- EC 2.7.8.12: teichoic acid poly(glycerol phosphate) polymerase. 4-O-[(2R)-glycerylphospho]-N-acetyl-beta-D-mannosaminyl-(1->4)-N-acetyl-alpha-D-glucosaminyl di-trans,octa-cis-undecaprenyl diphosphate + n CDP-glycerol = 4-O-{[(2R)-1-glycerylphospho](n)-(2R)-1-glycerylphospho}-N-acetyl-beta-D-mannosaminyl-(1->4)-N-acetyl-alpha-D-glucosaminyl undecaprenyl diphosphate + n CMP + n H(+)
- EC 2.7.8.13: phospho-N-acetylmuramoyl-pentapeptide-transferase. UDP-N-acetyl-alpha-D-muramoyl-L-alanyl-gamma-D-glutamyl-L-lysyl-D-alanyl-D-alanine + di-trans,octa-cis-undecaprenyl phosphate = Mur2Ac(oyl-L-Ala-gamma-D-Glu-L-Lys-D-Ala-D-Ala)-di-trans,octa-cis-undecaprenyl diphosphate + UMP
- EC 2.7.8.14: CDP-ribitol ribitolphosphotransferase. 4-O-[di(2R)-glycerylphospho]-N-acetyl-beta-D-mannosaminyl-(1->4)-N-acetyl-alpha-D-glucosaminyl di-trans,octa-cis-undecaprenyl diphosphate + n CDP-L-ribitol = 4-O-[(D-ribitylphospho)(n)-di{(2R)-glycerylphospho}]-N-acetyl-beta-D-mannosaminyl-(1->4)-N-acetyl-alpha-D-glucosaminyl di-trans,octa-cis-undecaprenyl diphosphate + n CMP + n H(+)
- EC 2.7.8.15: UDP-N-acetylglucosamine--dolichyl-phosphate N-acetylglucosaminephosphotransferase. a di-trans,poly-cis-dolichyl phosphate + UDP-N-acetyl-alpha-D-glucosamine = an N-acetyl-alpha-D-glucosaminyl-diphospho-di-trans,poly-cis-dolichol + UMP
- EC 2.7.8.16: Transferred entry: 2.7.8.2 (diacylglycerol cholinephosphotransferase)
- EC 2.7.8.17: UDP-N-acetylglucosamine--lysosomal-enzyme N-acetylglucosaminephosphotransferase. N(4)-[alpha-D-mannosyl-(1->2)-alpha-D-mannosyl-(glycan)]-L-asparaginyl-[protein] + UDP-N-acetyl-alpha-D-glucosamine = N(4)-[6-(N-acetyl-alpha-D-glucosaminyl-1-phospho)-alpha-D-mannosyl-(1->2)-alpha-D-mannosyl-(glycan)]-L-asparaginyl-[protein] + UMP + H(+)
- EC 2.7.8.18: UDP-galactose--UDP-N-acetylglucosamine galactose phosphotransferase. UDP-N-acetyl-alpha-D-glucosamine + UDP-alpha-D-galactose = UDP-N-acetyl-6-(alpha-D-galactose-1-phospho)-alpha-D-glucosamine + UMP + H(+)
- EC 2.7.8.19: UDP-glucose--glycoprotein glucose phosphotransferase. alpha-D-mannose derivative + UDP-alpha-D-glucose = 6-(alpha-D-glucose-1-phospho)-alpha-D-mannosyl derivative + UMP + H(+)
- EC 2.7.8.20: phosphatidylglycerol--membrane-oligosaccharide glycerophosphotransferase. a phosphatidylglycerol + a membrane-derived-oligosaccharide D-glucose = a 1,2-diacyl-sn-glycerol + a membrane-derived-oligosaccharide 6-(glycerophospho)-D-glucose
- EC 2.7.8.21: membrane-oligosaccharide glycerophosphotransferase. Transfer of a glycerophospho group from one membrane-derived oligosaccharide to another
- EC 2.7.8.22: 1-alkenyl-2-acylglycerol choline phosphotransferase. a 1-O-(1Z-alkenyl)-2-acyl-sn-glycerol + CDP-choline = a 1-O-(1Z-alkenyl)-2-acyl-sn-glycero-3-phosphocholine + CMP + H(+)
- EC 2.7.8.23: carboxyvinyl-carboxyphosphonate phosphorylmutase. 1-carboxyvinyl carboxyphosphonate + H(+) = 3-(hydrohydroxyphosphoryl)pyruvate + CO2
- EC 2.7.8.24: phosphatidylcholine synthase. a CDP-1,2-diacyl-sn-glycerol + choline = a 1,2-diacyl-sn-glycero-3-phosphocholine + CMP + H(+)
- EC 2.7.8.25: Transferred entry: 2.4.2.52 (triphosphoribosyl-dephospho-CoA synthase)
- EC 2.7.8.26: adenosylcobinamide-GDP ribazoletransferase. (1) alpha-ribazole + adenosylcob(III)inamide-GDP = adenosylcob(III)alamin + GMP + H(+). (2) alpha-ribazole 5'-phosphate + adenosylcob(III)inamide-GDP = adenosylcob(III)alamin 5'-phosphate + GMP + H(+)
- EC 2.7.8.27: sphingomyelin synthase. an N-acylsphing-4-enine + a 1,2-diacyl-sn-glycero-3-phosphocholine = a sphingomyelin + a 1,2-diacyl-sn-glycerol
- EC 2.7.8.28: 2-phospho-L-lactate transferase. (1) (2S)-lactyl-2-diphospho-5'-guanosine + 7,8-didemethyl-8-hydroxy-5-deazariboflavin = oxidized coenzyme F420-0 + GMP + H(+). (2) enolpyruvoyl-2-diphospho-5'-guanosine + 7,8-didemethyl-8-hydroxy-5-deazariboflavin = dehydro coenzyme F420-0 + GMP + H(+). (3) 3-[(R)-glyceryl]-diphospho-5'-guanosine + 7,8-didemethyl-8-hydroxy-5-deazariboflavin = oxidized 3PG-factor420-0 + GMP + H(+)
- EC 2.7.8.29: L-serine-phosphatidylethanolamine phosphatidyltransferase. a 1,2-diacyl-sn-glycero-3-phosphoethanolamine + L-serine = a 1,2-diacyl-sn-glycero-3-phospho-L-serine + ethanolamine
- EC 2.7.8.30: Transferred entry: 2.4.2.53 (undecaprenyl-phosphate 4-deoxy-4-formamido-L-arabinose transferase)
- EC 2.7.8.31: undecaprenyl-phosphate glucose phosphotransferase. di-trans,octa-cis-undecaprenyl phosphate + UDP-alpha-D-glucose = alpha-D-glucosyl di-trans,octa-cis-undecaprenyl diphosphate + UMP
- EC 2.7.8.32: 3-O-alpha-D-mannopyranosyl-alpha-D-mannopyranose xylosylphosphotransferase. 3-alpha-D-mannopyranosyl-alpha-D-mannopyranose + UDP-alpha-D-xylose = 3-O-(6-O-alpha-D-xylosylphospho-alpha-D-mannopyranosyl)-alpha-D-mannopyranose + UMP + H(+)
- EC 2.7.8.33: UDP-N-acetylglucosamine--undecaprenyl-phosphate N-acetylglucosaminephosphotransferase. di-trans,octa-cis-undecaprenyl phosphate + UDP-N-acetyl-alpha-D-glucosamine = N-acetyl-alpha-D-glucosaminyl-di-trans,octa-cis-undecaprenyl diphosphate + UMP
- EC 2.7.8.34: CDP-L-myo-inositol myo-inositolphosphotransferase. CDP-1L-myo-inositol + 1D-myo-inositol 3-phosphate = bis(1L-myo-inositol) 3,1'-phosphate 1-phosphate + CMP + H(+)
- EC 2.7.8.35: UDP-N-acetylglucosamine--decaprenyl-phosphate N-acetylglucosaminephosphotransferase. trans,octa-cis-decaprenyl phosphate + UDP-N-acetyl-alpha-D-glucosamine = N-acetyl-alpha-D-glucosaminyl-1-diphospho-trans,octa-cis-decaprenol + UMP
- EC 2.7.8.36: undecaprenyl phosphate N,N'-diacetylbacillosamine 1-phosphate transferase. tri-trans,hepta-cis-undecaprenyl phosphate + UDP-N,N'-diacetylbacillosamine = N,N'-diacetyl-alpha-D-bacillosaminyl-tri-trans,hepta-cis-undecaprenyl diphosphate + UMP
- EC 2.7.8.37: alpha-D-ribose 1-methylphosphonate 5-triphosphate synthase. methylphosphonate + ATP = alpha-D-ribose 1-methylphosphonate 5-triphosphate + adenine
- EC 2.7.8.38: archaetidylserine synthase. (1) CDP-2,3-bis-O-(geranylgeranyl)-sn-glycerol + L-serine = archaetidylserine + CMP + H(+). (2) CDP-2,3-bis-O-(phytanyl)-sn-glycerol + L-serine = 2,3-bis-O-phytanyl-sn-glycero-3-phospho-L-serine + CMP + H(+)
- EC 2.7.8.39: archaetidylinositol phosphate synthase. CDP-2,3-bis-O-(phytanyl)-sn-glycerol + 1D-myo-inositol 3-phosphate = saturated 1-archaetidyl-1D-myo-inositol 3-phosphate + CMP + H(+)
- EC 2.7.8.40: UDP-N-acetylgalactosamine-undecaprenyl-phosphate N-acetylgalactosaminephosphotransferase. di-trans,octa-cis-undecaprenyl phosphate + UDP-N-acetyl-alpha-D-galactosamine = N-acetyl-alpha-D-galactosaminyl-di-trans,octa-cis-undecaprenyl diphosphate + UMP
- EC 2.7.8.41: cardiolipin synthase (CMP-forming). a CDP-1,2-diacyl-sn-glycerol + a 1,2-diacyl-sn-glycero-3-phospho-(1'-sn-glycerol) = a cardiolipin + CMP + H(+)
- EC 2.7.8.42: Kdo2-lipid A phosphoethanolamine 7''-transferase. (1) alpha-Kdo-(2->4)-alpha-Kdo-(2->6)-lipid A (E. coli) + a 1,2-diacyl-sn-glycero-3-phosphoethanolamine = 7-O-[2-aminoethoxy(hydroxy)phosphoryl]-alpha-Kdo-(2->4)-alpha-Kdo-(2->6)-lipid A + a 1,2-diacyl-sn-glycerol. (2) alpha-Kdo-(2->4)-alpha-Kdo-(2->6)-lipid IVA (E. coli) + a 1,2-diacyl-sn-glycero-3-phosphoethanolamine = 7-O-[2-aminoethoxy(hydroxy)phosphoryl]-alpha-Kdo-(2->4)-alpha-Kdo-(2->6)-lipid IVA (E. coli) + a 1,2-diacyl-sn-glycerol
- EC 2.7.8.43: lipid A phosphoethanolamine transferase. (1) lipid A (E. coli) + a 1,2-diacyl-sn-glycero-3-phosphoethanolamine + H(+) = lipid A hexaacyl 1-(2-aminoethyl diphosphate) (E. coli) + a 1,2-diacyl-sn-glycerol. (2) lipid A (E. coli) + a 1,2-diacyl-sn-glycero-3-phosphoethanolamine + H(+) = lipid A 4'-(2-aminoethyl diphosphate) (E. coli) + a 1,2-diacyl-sn-glycerol. (3) lipid A hexaacyl 1-(2-aminoethyl diphosphate) (E. coli) + a 1,2-diacyl-sn-glycero-3-phosphoethanolamine + H(+) = lipid A 1,4'-bis(2-aminoethyl diphosphate) (E. coli) + a 1,2-diacyl-sn-glycerol
- EC 2.7.8.44: teichoic acid glycerol-phosphate primase. N-acetyl-beta-D-mannosaminyl-(1->4)-N-acetyl-alpha-D-glucosaminyl di-trans,octa-cis-undecaprenyl diphosphate + CDP-glycerol = 4-O-[(2R)-glycerylphospho]-N-acetyl-beta-D-mannosaminyl-(1->4)-N-acetyl-alpha-D-glucosaminyl di-trans,octa-cis-undecaprenyl diphosphate + CMP + H(+)
- EC 2.7.8.45: teichoic acid glycerol-phosphate transferase. 4-O-[(2R)-glycerylphospho]-N-acetyl-beta-D-mannosaminyl-(1->4)-N-acetyl-alpha-D-glucosaminyl di-trans,octa-cis-undecaprenyl diphosphate + CDP-glycerol = 4-O-[di(2R)-glycerylphospho]-N-acetyl-beta-D-mannosaminyl-(1->4)-N-acetyl-alpha-D-glucosaminyl di-trans,octa-cis-undecaprenyl diphosphate + CMP + H(+)
- EC 2.7.8.46: teichoic acid ribitol-phosphate primase. 4-O-[(2R)-glycerylphospho]-N-acetyl-beta-D-mannosaminyl-(1->4)-N-acetyl-alpha-D-glucosaminyl di-trans,octa-cis-undecaprenyl diphosphate + CDP-L-ribitol = 4-O-[1-D-ribitylphospho-(2R)-1-glycerylphospho]-N-acetyl-beta-D-mannosaminyl-(1->4)-N-acetyl-alpha-D-glucosaminyl di-trans,octa-cis-undecaprenyl diphosphate + CMP + H(+)
- EC 2.7.8.47: teichoic acid ribitol-phosphate polymerase. 4-O-[1-D-ribitylphospho-(2R)-1-glycerylphospho]-N-acetyl-beta-D-mannosaminyl-(1->4)-N-acetyl-alpha-D-glucosaminyl di-trans,octa-cis-undecaprenyl diphosphate + n CDP-L-ribitol = 4-O-[(D-ribitylphospho)(n)-D-ribitylphospho-(2R)-glycerylphospho]-N-acetyl-beta-D-mannosaminyl-(1->4)-N-acetyl-alpha-D-glucosaminyl di-trans,octa-cis-undecaprenyl diphosphate + n CMP + n H(+)
- EC 2.7.8.48: ceramide phosphoethanolamine synthase. (1) CDP-ethanolamine + an N-acyl-sphingoid base = an N-acyl-sphingoid 1-phosphoethanolamine + CMP + H(+). (2) an N-acylsphing-4-enine + a 1,2-diacyl-sn-glycero-3-phosphoethanolamine = an N-acylsphing-4-enine 1-phosphoethanolamine + a 1,2-diacyl-sn-glycerol
- EC 2.7.8.n1: Transferred entry: 2.4.2.53 (undecaprenyl-phosphate 4-deoxy-4-formamido-L-arabinose transferase)
- EC 2.7.8.n2: Transferred entry: 2.7.8.33 (UDP-N-acetylglucosamine--undecaprenyl-phosphate N-acetylglucosaminephosphotransferase)
- EC 2.7.8.n3: Transferred entry: 2.7.8.48 (ceramide phosphoethanolamine synthase)
